Pathway figure: Hypoxia‐sensitive pathways in intestinal inflammation
Paper: Hypoxia‐sensitive pathways in intestinal inflammation. Eric Brown, et al. J Physiol. 2018 Aug 1;596(15):2985-2989. PMC6068205, F1

Caption: Under conditions where cellular oxygen supply exceeds demand (normoxia), HIF is hydroxylated by PHD enzymes leading to its ubiquitination by the von Hipple Lindau protein and its subsequent degradation. Under conditions where oxygen demand exceeds supply, hydroxylases are inhibited leading to the stabilisation of HIF‐1α subunits which dimerise with HIF‐1β to form a transcriptionally active transcription factor which governs the cellular transcriptional response to hypoxia.
